EC 2.4.1.4: amylosucrase (BRENDA) (part 2 of 6)
Reaction: sucrose + [(1->4)-alpha-D-glucosyl]n = D-fructose + [(1->4)-alpha-D-glucosyl]n+1
Variants in Neisseria polysaccharea: R226X (site-directed mutagenesis, the single site mutants, except R226N, show reduced activity compare to the wild-type enzyme) [Cambon 2014]; construction of chimeric enzymes using gene dgas and gene npas from Deinococcus geothermalis by overlap extension polymerase chain reaction, the mutants show altered polymerization activity and thermostability [Seo 2016]; amylosucrase from Neisseria polysaccharea is fused to a starch-binding domain (SBD) of cyclodextrin glycosyltransferase from Bacillus circulans, expression of the amylosucrase-SBD and SBD-amylosucrase fusion proteins in the amylose-containing (cv. Kardal) and amylose-free (amf) Solanum tuberosum plants, respectively. Expression of SBD-amylosucrase fusion protein in the amylose-containing potato results in starch granules with a rough surface, a twofold increase in median granule size, and altered physico-chemical properties including improved freeze-thaw stability, higher end viscosity, and better enzymatic digestibility. These effects are possibly a result of the physical interaction between amylosucrase and starch granules [Huang 2014]; D144A (site-directed mutagenesis) [Daude 2013b]; D144E (site-directed mutagenesis) [Daude 2013b]; D144I (site-directed mutagenesis) [Daude 2013b]; D507A (site-directed mutagenesis) [Daude 2013b]; D507I (site-directed mutagenesis) [Daude 2013b]; E328Q (inactive mutant, sucrose binding structure analysis using the crystal structure, PDB ID 1JGI) [Daude 2013b]; F250A (site-directed mutagenesis) [Daude 2013b]; F250N (site-directed mutagenesis) [Daude 2013b]; F250Y (site-directed mutagenesis) [Daude 2013b]; H187L (site-directed mutagenesis) [Daude 2013b]; H187Q (site-directed mutagenesis) [Daude 2013b]; H392P (site-directed mutagenesis) [Daude 2013b]; introduction of mutations at D144, Y147, F250, R284, and R509 positions leads to equivalent or impaired stability compared with the wild-type enzyme. Several mutant variants retain their transglucosylation activity and are still able to catalyze the synthesis of maltooligosaccharides. In particular, two mutants H392P and Y147F display original and controlled product distributions compared to the wild-type parental NpAS being more efficient for synthesizing soluble oligosaccharides. Two H187 variants and nine H392 variants show lower free energy values than that calculated for the wild-type enzyme [Daude 2013b]; R284D (site-directed mutagenesis) [Daude 2013b]; R284H (site-directed mutagenesis) [Daude 2013b]
Variants in Neisseria polysaccharea: R284K (site-directed mutagenesis) [Daude 2013b]; R284V (site-directed mutagenesis) [Daude 2013b]; R446A (site-directed mutagenesis) [Daude 2013b]; R446E (site-directed mutagenesis) [Daude 2013b]; R446F (site-directed mutagenesis) [Daude 2013b]; R509Q (site-directed mutagenesis) [Daude 2013b]; Y147A (site-directed mutagenesis) [Daude 2013b]; Y147F (site-directed mutagenesis) [Daude 2013b]; Y147N (site-directed mutagenesis) [Daude 2013b]; R226K/I228V/A289I/F290Y/E300I/V331T/Q437S/N439D/C445A (mutant enzyme that shows a 6fold enhanced activity toward sucrose compared to the wild-type enzyme. Only soluble maltooligosaccharide products of controlled size chains (2 < DP < 21) with a narrow polydispersity are observed. This variant, containing 9 mutations in the active site, is characterized at both biochemical and structural levels. Its X-ray structure is determined and further investigated by molecular dynamics to understand the molecular origins of its higher activity on sucrose and higher production of small maltooligosaccharides, with a totally abolished insoluble glucan synthesis) [Verges 2017a]; R226K/I228V/A289I/F290Y/E300I/V331T/G396S/T398V/Q437R/N439D (compared to the wild-type enzyme, and in agreement with the loss of polymerase activity, the mutant enzyme incorporates higher amounts of glucosyl units in maltose (24.8% versus 5.8% for wild-type enzyme) and in maltotriose (18.6% versus 2.9% for wild-type enzyme). The mutant enzyme incorporates 23% glucosyl units into erlose (alpha-D-glucopyranosyl-(1->4)-alpha-D-glucopyranosyl-(1->2)-beta-D-fructose). No glucosyl units are incorporated into erlose (alpha-D-glucopyranosyl-(1->4)-alpha-D-glucopyranosyl-(1->2)-beta-D-fructose)by the wild-type enzyme. Panose (alpha-D-glucopyranosyl-(1->6)-alpha-D-glucopyranosyl-(1->4)-alpha-D-glucose) is produced by the mutant enzyme, 13.9% of the glucosyl units are incorporated into this trisaccharide. No panose is produced by the wild-type enzyme. The Tm-value is slightly lowered compared to wild-type enzyme (-3°C)) [Verges 2017b]; R226K/I228V/A289I/F290Y/E300I/V331T/G396S/T398V/Q437S/N439D/C445R (compared to the wild-type enzyme, and in agreement with the loss of polymerase activity, the mutant enzyme incorporates higher amounts of glucosyl units in maltose (15.3% versus 5.8% for wild-type enzyme) and in maltotriose (23% versus 2.9% for wild-type enzyme). The mutant enzyme incorporates nearly 46% of the glucosyl residues in turanose, versus only 19% for the wild-type enzyme. Panose (alpha-D-glucopyranosyl-(1->6)-alpha-D-glucopyranosyl-(1->4)-alpha-D-glucose) is produced by the mutant enzyme, 8.5% of the glucosyl units are incorporated into this trisaccharide. No panose is produced by the wild-type enzyme. The Tm-value is slightly lowered compared to wild-type enzyme (-1.9°C)) [Verges 2017b]
Variants in Neisseria polysaccharea: R226L/I228V/F229A/A289I/F290Y/E300I/V331T (compared to the wild-type enzyme, and in agreement with the loss of polymerase activity, the mutant enzyme incorporates higher amounts of glucosyl units in maltose (27.3% versus 5.8% for wild-type enzyme) and in maltotriose (20.5% versus 2.9% for wild-type enzyme). With the mutant enzyme 20% glucosyl units are incorporated into erlose (alpha-D-glucopyranosyl-(1->4)-alpha-D-glucopyranosyl-(1->2)-beta-D-fructose). No glucosyl units are incorporated into erlose by the wild-type enzyme. 1.6% panose is produced by the mutants enzyme and it is not produced by the wild-type enzyme. The Tm-value is slightly lowered compared to wild-type enzyme (-3°C)) [Verges 2017b]
Subunits in Neisseria polysaccharea: monomer (1 * 70000, SDS-PAGE) [De Montalk 1999]; three-dimensional structure analysis. Structure comparison with the amylosucrase from Deinococcus geothermalis, overview [Guerin 2012]; amylosucrases adopt a deep pocket topology of about 15 A with the catalytic triad located at the bottom [Cambon 2014]; the active pocket in the enzyme is surrounded by A, B, and B' domains. The A domain serves as a catalytic domain andhas the typical (beta/alpha)8-barrel structure of the GH13 family. The B' domain includes oligosaccharide binding sites, and both the B and B' domains of the enzyme contain acceptor subsites (+2, +3, +4, +5, and +6) [Seo 2016]; x * 72466, sequence calculation, excluding the transit peptide, x * 85000, about, recombinant SBD-fusion enzyme, SDS-PAGE [Huang 2014]; the residues forming subsites -1 and +1 are considered to be likely involved in the activity as well as the overall stability of the enzyme, active site structure, overview [Daude 2013b]; monomer [Tian 2018, Seo 2020]
Molecular weight in Neisseria polysaccharea: 70000 Da [De Montalk 1999]; 70000 Da (native PAGE) [De Montalk 1999]; 72466 Da (x * 72466, sequence calculation, excluding the transit peptide, x * 85000, about, recombinant SBD-fusion enzyme, SDS-PAGE) [Huang 2014]; 85000 Da (x * 72466, sequence calculation, excluding the transit peptide, x * 85000, about, recombinant SBD-fusion enzyme, SDS-PAGE) [Huang 2014]
pH optimum in Neisseria polysaccharea: 7.3 (assay at) [Emond 2007]; 6 (recombinant enzyme) [Jung 2009]; 8.5 [Wang 2011]; 7 (assay at) [Kim 2011a, Guerin 2012, Cambon 2014, Daude 2013a, Kim 2014a, Daude 2013b]; 8 (recombinant chimeric enzyme NPAS-B') [Seo 2016]; 8-9 (wild-type enzyme) [Seo 2016]; 8 [Tian 2018, Seo 2020]
pH range in Neisseria polysaccharea: 7-8.5 (60% of maximal activity at pH 7.0, maximal activity at pH 8.5) [Wang 2011]; 5.5-9.5 (activity range, wild-type and mutant enzymes, profile overview) [Seo 2016]
Temperature optimum in Neisseria polysaccharea: 30 °C (mutant enzyme E227G) [van der Veen 2006]; 40 °C (mutant enzyme N387D) [van der Veen 2006]; 42 °C (wild-type enzyme) [van der Veen 2006]; 37 °C [Emond 2007, Tian 2018]; 22 °C (assay at room temperature) [Schneider 2009]; 35 °C (recombinant enzyme) [Jung 2009]; 35 °C (assay at) [Wang 2011]; 35 °C [Kim 2011a, Seo 2020]; 50 °C (sucrose isomer synthesis) [Guerin 2012]; 30 °C (assay at) [Cambon 2014, Daude 2013a, Kim 2014a, Daude 2013b]; 30-55 °C (recombinant chimeric enzymes) [Seo 2016]; 45 °C (assay at, wild-type enzyme) [Seo 2016]
Temperature range in Neisseria polysaccharea: 37-50 °C (no activity above 50°C, optimum activity around 37°C) [Emond 2007]; 20-50 °C (recombinant enzyme, activity range, temperature profile, overview) [Jung 2009]
pI in Neisseria polysaccharea: 4.9 [De Montalk 1999]
Thermal stability in Neisseria polysaccharea: 4 °C (native enzyme, half-life: 15-20 h) [Potocki de Montalk 2000a]; 30 °C (recombinant enzyme, half-life: 21 h) [Potocki de Montalk 2000a]; 50 °C (rapid denaturation of wild-type enzyme) [van der Veen 2006]; 30 °C (half-life of NPAS is 21 h) [Jung 2009]; 50 °C (half-life of NPAS below 1 min) [Jung 2009]; the quaternary organization is likely to participate in the enhanced thermal stability of the protein [Guerin 2012]; 43.2-51.5 °C (the half-lives of mutant NPAS-B' and wild-type NPAS are 4.28 and 9.99 min at 45°C and their melting temperatures are 43.25°C and 51.52°C, respectively) [Seo 2016]; 30 °C (half-life: 1260 min) [Tian 2018]; 45 °C (half-life: 25 min) [Tian 2018]; 49.6 °C (Tm-value) [Tian 2018]; 46.1 °C (Tm-value, mutant enzyme R226K/I228V/A289I/F290Y/E300I/V331T/Q437S/N439D/C445A) [Verges 2017a]; 49 °C (Tm-value, wild-type enzyme) [Verges 2017a]; 51.5 °C (Tm-value) [Seo 2020]; 46 °C (Tm-value, mutant enzyme R226K/I228V/A289I/F290Y/E300I/V331T/G396S/T398V/Q437R/N439D) [Verges 2017b]; 46 °C (Tm-value, mutant enzyme R226L/I228V/F229A/A289I/F290Y/E300I/V331T) [Verges 2017b]; 47.1 °C (Tm-value, mutant enzyme R226K/I228V/A289I/F290Y/E300I/V331T/G396S/T398V/Q437S/N439D/C445R) [Verges 2017b]; 49 °C (wild-type enzyme) [Verges 2017b]
Crystal structure in Neisseria polysaccharea: recombinant enzyme, equal amounts of 4 mg/ml enzyme in 150 mM NaCl, 50 mM Tris-HCl, pH 7.0, 1 mM EDTA and 1 mM dithiothreitol and reservoir solution consisting of 30% polyethylene glycol 6000 and 100 mM HEPES, pH 7.0, crystal structure at 1.4 A resolution [Skov 2001]; cocrystallization of E328Q mutant enzyme with maltoheptaose, X-ray structure at 2.2 A resolution [Skov 2002]; crystal structure of wild-type amylosucrase in complex with beta-D-glucose at 1.66 A, crystal structure of E328Q mutant enzyme in complex with sucrose at 2.0 A resolution [Mirza 2001]; crystal structure of the acid/base catalyst mutant, E328Q, with a covalently bound glucopyranosyl moiety. The structure is refined to a resolution of 2.2 A and shows that binding of the covalent intermediate results in a backbone movement of 1 A around the location of the nucleophile, Asp286 [Jensen 2004]; purified recombinant detagged NpAS in complex with turanose, hanging drop vapor diffusion method, 1:1 v/v ratio of protein, containing 6 mg/ml in 20 mM Tris, pH 8.0, to precipitant solution containing 1.5 M sodium acetate, 0.1 M sodium cacodylate, pH 7.0, 2 weeks, X-ray diffraction structure determination and analysis at 1.85 A resolution [Guerin 2012]; the mutant enzyme R226K/I228V/A289I/F290Y/E300I/V331T/Q437S/N439D/C445A is crystallized by hanging drop vapor diffusion method at 12°C [Verges 2017a]
Cloning in Neisseria polysaccharea: expression in Escherichia coli [Remaud-Simeon 1995, Verges 2017a]; potential use for the synthesis or the modification of polysaccharides is limited by its low catalytic efficiency on sucrose alone, its low stability, and its side reactions resulting in sucrose isomer formation. Development of a zero background expression cloning strategy for the generation of large variant libraries, a selection mechanism to discard inactive variants, and a screening method for identification of interesting clones [van der Veen 2004]; expression of wild-type and random mutants in Escherichia coli strain JM109 [Emond 2007]; DNA library construction and DNA sequence determination and analysis, expression of the His-tagged enzyme in Escherichia coli [Schneider 2009]; expression of His-tagged NPAS in Escherichia coli strain BL21 [Jung 2009]; expression of GST-tagged DgAS [Guerin 2012]; recombinant expression of wild-type and mutant enzymes in Escherichia coli strain JM109 [Cambon 2014]; gene npas, recombinant expression of C-terminally His-tagged wild-type and mutant enzymes in Escherichia coli strain BL21(DE3) [Seo 2016]; gene ams, recombinant expression as starch-binding domain-fusion protein in Solanum tuberosum plants, cv. Kardal and amf, using the Agrobacterium tumefaciens transformation method [Huang 2014]; recombinant expression of GST-tagged wild-type and mutant enzymes in Escherichia coli strain JM109 [Daude 2013b]; cloned into an inducible expression system in Escherichia coli [Seo 2020]
Purification in Neisseria polysaccharea: recombinant enzyme [Remaud-Simeon 1995, De Montalk 1999]; wild-type and mutant enzymes [Albenne 2004]; recombinant His-tagged enzyme from Escherichia coli [Schneider 2009]; recombinant His-tagged NPAS from Escherichia coli strain BL21 by nickel affinity chromatography [Jung 2009]; recombinant GST-tagged NpAS by glutathione affinity chromatography, followed by proteolytic removal of the GST-tag [Guerin 2012]; recombinant His-tagged wild-type and mutant enzymes from Escherichia coli strain BL21(DE3) by nickel affinity chromatography [Seo 2016]
Application in Neisseria polysaccharea: synthesis (potentiality of amylosucrase in the design of amylodextrins with controlled morphology, structure, and physicochemical properties) [Potocki-Veronese 2005]; synthesis (mutant enzyme R226A, that is activated by the products it forms and yields twice as much insoluble glucan and lower quantities of by-products as the wild-type enzyme is a very promising enzyme for industrial synthesis of amylose-like polymers) [Albenne 2004]; synthesis (potential of amylosucrase in the design of original carbohydrate-based dendritic nanoparticles) [Putaux 2006]; synthesis (the enzyme can efficiently be used for synthesis of salicin glycosides with sucrose serving as the glucopyranosyl donor and salicin as the acceptor molecule) [Jung 2009]; biotechnology (treatment of pre-gelatinized rice and barley starches with amylosucrase from Neisseria polysaccharea is a potential way of replacing commercial resistant starch production) [Kim 2015]; synthesis (the enzyme might be useful for important tailoring reactions for the generation of bioactive compounds by glycosylation) [Overwin 2015]; biotechnology (the enzyme fused to a starch-binding domain (SBD) is introduced in two potato genetic backgrounds to synthesize starch granules with altered composition, and thereby to broaden starch applications. The modified larger starches not only have great benefit to the potato starch industry by reducing losses during starch isolation, but also have an advantage in many food applications such as frozen food due to its extremely high freeze-thaw stability. Modified starches show a higher digestibility after alpha-amylase treatment) [Huang 2014]; synthesis (mutant enzyme R226K/I228V/A289I/F290Y/E300I/V331T/Q437S/N439D/C445A only produces soluble oligosaccharides as no insoluble high molecular weight amylose is observed. The mutant enzyme is an attractive enzymatic tool that could offer interesting opportunities for the design of amylodextrins with controlled size) [Verges 2017a]; food industry (the study investigates the differences in structural and physicochemical properties, especially contents of resistant starch, between native and acid-thinned waxy corn starches treated with amylosucrase from Neisseria polysaccharea. The enzyme exhibits similar catalytic efficiency for both forms of starch. The modified starches have higher proportions of long (DP > 33) and intermediate chains (DP 13-33), and X-ray diffraction showesa B-type crystalline structure for all modified starches. With increasing reaction time, the relative crystallinity and endothermic enthalpy of the modified starches gradually decreases, whereas the melting peak temperatures and resistant starch contents increases. Slight differences are observed in thermal parameters, relative crystallinity, and branch chain length distribution between the modified native and acid-thinned starches. The digestibility of the modified starches is not affected by acid hydrolysis pretreatment, but is affected by the percentage of intermediate and long chains) [Zhang 2017]
Application in Neisseria polysaccharea: biotechnology (amylosucrase has great potential in the biotechnology and food industries, due to its multifunctional enzyme activities. It can synthesize alpha-1,4-glucans, like amylose, from sucrose as a sole substrate. It can also utilize various other molecules as acceptors. In addition, amylosucrase produces sucrose isomers such as turanose and trehalulose. It also efficiently synthesizes modified starch with increased ratios of slow digestive starch and resistant starch, and glucosylated functional compounds with increased water solubility and stability. It produces turnaose more efficiently than other carbohydrate-active enzymes. Amylose synthesized by amylosucrase forms microparticles and these can be utilized as biocompatible materials with various bio-applications, including drug delivery, chromatography, and bioanalytical sciences) [Seo 2020]; drug development (amylosucrase has great potential in the biotechnology and food industries, due to its multifunctional enzyme activities. It can synthesize alpha-1,4-glucans, like amylose, from sucrose as a sole substrate. It can also utilize various other molecules as acceptors. In addition, amylosucrase produces sucrose isomers such as turanose and trehalulose. It also efficiently synthesizes modified starch with increased ratios of slow digestive starch and resistant starch, and glucosylated functional compounds with increased water solubility and stability. It produces turnaose more efficiently than other carbohydrate-active enzymes. Amylose synthesized by amylosucrase forms microparticles and these can be utilized as biocompatible materials with various bio-applications, including drug delivery, chromatography, and bioanalytical sciences) [Seo 2020]; food industry (amylosucrase has great potential in the biotechnology and food industries, due to its multifunctional enzyme activities. It can synthesize alpha-1,4-glucans, like amylose, from sucrose as a sole substrate. It can also utilize various other molecules as acceptors. In addition, amylosucrase produces sucrose isomers such as turanose and trehalulose. It also efficiently synthesizes modified starch with increased ratios of slow digestive starch and resistant starch, and glucosylated functional compounds with increased water solubility and stability. It produces turnaose more efficiently than other carbohydrate-active enzymes. Amylose synthesized by amylosucrase forms microparticles and these can be utilized as biocompatible materials with various bio-applications, including drug delivery, chromatography, and bioanalytical sciences) [Seo 2020]
Application in Neisseria polysaccharea: synthesis (amylosucrase has great potential in the biotechnology and food industries, due to its multifunctional enzyme activities. It can synthesize alpha-1,4-glucans, like amylose, from sucrose as a sole substrate. It can also utilize various other molecules as acceptors. In addition, amylosucrase produces sucrose isomers such as turanose and trehalulose. It also efficiently synthesizes modified starch with increased ratios of slow digestive starch and resistant starch, and glucosylated functional compounds with increased water solubility and stability. It produces turnaose more efficiently than other carbohydrate-active enzymes. Amylose synthesized by amylosucrase forms microparticles and these can be utilized as biocompatible materials with various bio-applications, including drug delivery, chromatography, and bioanalytical sciences) [Seo 2020]; food industry (cyclodextrins are frequently utilized chemical substances in the food, pharmaceutical, cosmetics, and chemical industries. An enzymatic process for cyclodextrin production is developed by utilizing sucrose as raw material instead of corn starch. Cyclodextrin glucanotransferase from Paenibacillus macerans is applied to produce the cyclodextrins from linear alpha-(1,4)-glucans, which are obtained by Neisseria polysaccharea amylosucrase treatment on sucrose. The greatest cyclodextrin yield (21.1%, w/w) is achieved from a one-pot dual enzyme reaction at 40°C for 24 h. The maximum level of cyclodextrin production (15.1 mg/ml) is achieved with 0.5 M sucrose in a simultaneous mode of dual enzyme reaction, whereas the reaction with 0.1 M sucrose is the most efficient with regard to conversion yield. Dual enzyme synthesis of cyclodextrins is successfully carried out with no need of starch material. Efficient bioconversion process that does not require the high temperature necessary for starch liquefaction by thermostable alpha-amylase in conventional industrial processing) [Koh 2016]; industry (cyclodextrins are frequently utilized chemical substances in the food, pharmaceutical, cosmetics, and chemical industries. An enzymatic process for cyclodextrin production is developed by utilizing sucrose as raw material instead of corn starch. Cyclodextrin glucanotransferase from Paenibacillus macerans is applied to produce the cyclodextrins from linear alpha-(1,4)-glucans, which are obtained by Neisseria polysaccharea amylosucrase treatment on sucrose. The greatest cyclodextrin yield (21.1%, w/w) is achieved from a one-pot dual enzyme reaction at 40°C for 24 h. The maximum level of cyclodextrin production (15.1 mg/ml) is achieved with 0.5 M sucrose in a simultaneous mode of dual enzyme reaction, whereas the reaction with 0.1 M sucrose is the most efficient with regard to conversion yield. Dual enzyme synthesis of cyclodextrins is successfully carried out with no need of starch material. Efficient bioconversion process that does not require the high temperature necessary for starch liquefaction by thermostable alpha-amylase in conventional industrial processing) [Koh 2016]
Names used in Neisseria polysaccharea: the enzyme is a glucansucrase from glycoside hydrolase, GH, family 13 [Emond 2007]; ASASE [Jung 2009, Seo 2016, Tian 2018]; the enzyme is a member of family 13 of the glycoside hydrolases [Jung 2009]; NPAS [Jung 2009, Guerin 2012, Daude 2013a, Seo 2016, Daude 2013b, Seo 2020]

References:
[Remaud-Simeon 1995] Remaud-Simeon, M.; Albaret, F.; Canard, B.; Varlet, I.; Colonna, P.; Willemot, R.M.; Monsan, P. Studies on a recombinant amylosucrase (1995), Prog. Biotechnol., 10, 313-320.
[De Montalk 1999] De Montalk, G.P.; Remaud-Simeon, M.; Willemot, R.M.; Planchot, V.; Monsan, P. Sequence analysis of the gene encoding amylosucrase from Neisseria polysaccharea and characterization of the recombinant enzyme (1999), J. Bacteriol., 181, 375-381.
[Potocki de Montalk 2000a] Potocki de Montalk, G.; Remaud-Simeon, M.; Willemot, R.M.; Sarcabal, P.; Planchot, V.; Monsan, P. Amylosucrase from Neisseria polysaccharea: novel catalytic properties (2000), FEBS Lett., 471, 219-223.
[Skov 2001] Skov, L.K.; Mirza, O.; Henriksen, A.; de Montalk, G.P.; Remaud-Simeon, M.; Sarcabal, P.; Willemot, R.M.; Monsan, P.; Gajhede, M. Amylosucrase, a glucan-synthesizing enzyme from the alpha-amylase family (2001), J. Biol. Chem., 276, 25273-25278.
[Skov 2002] Skov, L.K.; Mirza, O.; Sprogoe, D.; Dar, I.; Remaud-Simeon, M.; Albenne, C.; Monsan, P.; Gajhede, M. Oligosaccharide and Sucrose Complexes of Amylosucrase (2002), J. Biol. Chem., 277, 47741-47747.
[Mirza 2001] Mirza, O.; Skov, L.K.; Remaud-Simeon, M.; Potocki de Montalk, G.; Albenne, C.; Monsan, P.; Gajhede, M. Crystal structures of amylosucrase from Neisseria polysaccharea in complex with D-glucose and the active site mutant Glu328Gln in complex with the natural substrate sucrose (2001), Biochemistry, 40, 9032-9039.
[Jensen 2004] Jensen, M.H.; Mirza, O.; Albenne, C.; Remaud-Simeon, M.; Monsan, P.; Gajhede, M.; Skov, L.K. Crystal structure of the covalent intermediate of amylosucrase from Neisseria polysaccharea (2004), Biochemistry, 43, 3104-3110.
[Potocki-Veronese 2005] Potocki-Veronese, G.; Putaux, J.L.; Dupeyre, D.; Albenne, C.; Remaud-Simeon, M.; Monsan, P.; Buleon, A. Amylose synthesized in vitro by amylosucrase: morphology, structure, and properties (2005), Biomacromolecules, 6, 1000-1011.
[van der Veen 2004] van der Veen, B.A.; Potocki-Veronese, G.; Albenne, C.; Joucla, G.; Monsan, P.; Remaud-Simeon, M. Combinatorial engineering to enhance amylosucrase performance: construction, selection, and screening of variant libraries for increased activity (2004), FEBS Lett., 560, 91-97.
[Albenne 2004] Albenne, C.; Skov, L.K.; Mirza, O.; Gajhede, M.; Feller, G.; D'Amico, S.; Andre, G.; Potocki-Veronese, G.; van der Veen, B.A.; Monsan, P.; Remaud-Simeon, M. Molecular basis of the amylose-like polymer formation catalyzed by Neisseria polysaccharea amylosucrase (2004), J. Biol. Chem., 279, 726-734.
[Putaux 2006] Putaux, J.L.; Potocki-Veronese, G.; Remaud-Simeon, M.; Buleon, A. alpha-D-Glucan-based dendritic nanoparticles prepared by in vitro enzymatic chain extension of glycogen (2006), Biomacromolecules, 7, 1720-1728.
[van der Veen 2006] van der Veen, B.A.; Skov, L.K.; Potocki-Veronese, G.; Gajhede, M.; Monsan, P.; Remaud-Simeon, M. Increased amylosucrase activity and specificity, and identification of regions important for activity, specificity and stability through molecular evolution (2006), FEBS J., 273, 673-681.
[Emond 2007] Emond, S.; Potocki-Veronese, G.; Mondon, P.; Bouayadi, K.; Kharrat, H.; Monsan, P.; Remaud-Simeon, M. Optimized and automated protocols for high-throughput screening of amylosucrase libraries (2007), J. Biomol. Screen., 12, 715-723.
[Schneider 2009] Schneider, J.; Fricke, C.; Overwin, H.; Hofmann, B.; Hofer, B. Generation of amylosucrase variants that terminate catalysis of acceptor elongation at the di- or trisaccharide stage (2009), Appl. Environ. Microbiol., 75, 7453-7460.
[Jung 2009] Jung, J.H.; Seo, D.H.; Ha, S.J.; Song, M.C.; Cha, J.; Yoo, S.H.; Kim, T.J.; Baek, N.I.; Baik, M.Y.; Park, C.S. Enzymatic synthesis of salicin glycosides through transglycosylation catalyzed by amylosucrases from Deinococcus geothermalis and Neisseria polysaccharea (2009), Carbohydr. Res., 344, 1612-1619.
[Wang 2011] Wang, R.; Kim, J.H.; Kim, B.S.; Park, C.S.; Yoo, S.H. Preparation and characterization of non-covalently immobilized amylosucrase using a pH-dependent autoprecipitating carrier (2011), Biores. Technol., 102, 6370-6374.
[Kim 2011a] Kim, J.H.; Wang, R.; Lee, W.H.; Park, C.S.; Lee, S.; Yoo, S.H. One-pot synthesis of cycloamyloses from sucrose by dual enzyme treatment: combined reaction of amylosucrase and 4-alpha-glucanotransferase (2011), J. Agric. Food Chem., 59, 5044-5051.
[Guerin 2012] Guerin, F.; Barbe, S.; Pizzut-Serin, S.; Potocki-Veronese, G.; Guieysse, D.; Guillet, V.; Monsan, P.; Mourey, L.; Remaud-Simeon, M.; Andre, I.; Tranier, S. Structural investigation of the thermostability and product specificity of amylosucrase from the bacterium Deinococcus geothermalis (2012), J. Biol. Chem., 287, 6642-6654.
[Cambon 2014] Cambon, E.; Barbe, S.; Pizzut-Serin, S.; Remaud-Simeon, M.; Andre, I. Essential role of amino acid position 226 in oligosaccharide elongation by amylosucrase from Neisseria polysaccharea (2014), Biotechnol. Bioeng., 111, 1719-1728.
[Kim 2015] Kim, B.S.; Kim, H.S.; Yoo, S.H. Characterization of enzymatically modified rice and barley starches with amylosucrase at scale-up production (2015), Carbohydr. Polym., 125, 61-68.
[Daude 2013a] Daude, D.; Champion, E.; Morel, S.; Guieysse, D.; Remaud-Simeon, M.; Andre, I. Probing substrate promiscuity of amylosucrase from Neisseria polysaccharea (2013), ChemCatChem, 5, 2288-2295.
[Seo 2016] Seo, D.H.; Jung, J.H.; Jung, D.H.; Park, S.; Yoo, S.H.; Kim, Y.R.; Park, C.S. An unusual chimeric amylosucrase generated by domain-swapping mutagenesis (2016), Enzyme Microb. Technol., 86, 7-16.
[Kim 2014a] Kim, B.K.; Kim, H.I.; Moon, T.W.; Choi, S.J. Branch chain elongation by amylosucrase: production of waxy corn starch with a slow digestion property (2014), Food Chem., 152, 113-120.
[Overwin 2015] Overwin, H.; Wray, V.; Hofer, B. Biotransformation of phloretin by amylosucrase yields three novel dihydrochalcone glucosides (2015), J. Biotechnol., 211, 103-106.
[Huang 2014] Huang, X.F.; Nazarian-Firouzabadi, F.; Vincken, J.P.; Ji, Q.; Visser, R.G.; Trindade, L.M. Expression of an amylosucrase gene in potato results in larger starch granules with novel properties (2014), Planta, 240, 409-421.
[Daude 2013b] Daude, D.; Topham, C.M.; Remaud-Simeon, M.; Andre, I. Probing impact of active site residue mutations on stability and activity of Neisseria polysaccharea amylosucrase (2013), Protein Sci., 22, 1754-1765.
[Tian 2018] Tian, Y.; Xu, W.; Zhang, W.; Zhang, T.; Guang, C.; Mu, W. Amylosucrase as a transglucosylation tool From molecular features to bioengineering applications (2018), Biotechnol. Adv., 36, 1540-1552 .
[Verges 2017a] Verges, A.; Barbe, S.; Cambon, E.; Moulis, C.; Tranier, S.; Remaud-Simeon, M.; Andre, I. Engineering of anp efficient mutant of Neisseria polysaccharea amylosucrase for the synthesis of controlled size maltooligosaccharides (2017), Carbohydr. Polym., 173, 403-411 .
[Zhang 2017] Zhang, H.; Zhou, X.; He, J.; Wang, T.; Luo, X.; Wang, L.; Wang, R.; Chen, Z. Impact of amylosucrase modification on the structural and physicochemical properties of native and acid-thinned waxy corn starch (2017), Food Chem., 220, 413-419 .
[Seo 2020] Seo, D.H.; Yoo, S.H.; Choi, S.J.; Kim, Y.R.; Park, C.S. Versatile biotechnological applications of amylosucrase, a novel glucosyltransferase (2020), Food Sci. Biotechnol., 29, 1-16 .
[Koh 2016] Koh, D.W.; Park, M.O.; Choi, S.W.; Lee, B.H.; Yoo, S.H. Efficient biocatalytic production of cyclodextrins by combined action of amylosucrase and cyclodextrin glucanotransferase (2016), J. Agric. Food Chem., 64, 4371-4375 .
[Verges 2017b] Verges, A.; Cambon, E.; Barbe, S.; Moulis, C.; Remaud-Simeon, M.; Andre, I. Novel product specificity toward erlose and panose exhibited by multisite engineered mutants of amylosucrase (2017), Protein Sci., 26, 566-577 .